# Death domain-associated protein 6 (DAXX, UniProt Q9UER7)

Organism: Homo sapiens

## Function
Transcription corepressor known to repress transcriptional potential of several sumoylated transcription factors. Down-regulates basal and activated transcription. Its transcription repressor activity is modulated by recruiting it to subnuclear compartments like the nucleolus or PML/POD/ND10 nuclear bodies through interactions with MCSR1 and PML, respectively. Seems to regulate transcription in PML/POD/ND10 nuclear bodies together with PML and may influence TNFRSF6-dependent apoptosis thereby. Inhibits transcriptional activatiopn of PAX3 and ETS1 through direct protein-protein interactions. Modulates PAX5 activity; the function seems to involve CREBBP. Acts as an adapter protein in a MDM2-DAXX-USP7 complex by regulating the RING-finger E3 ligase MDM2 ubiquitination activity. Under non-stress condition, in association with the deubiquitinating USP7, prevents MDM2 self-ubiquitination and enhances the intrinsic E3 ligase activity of MDM2 towards TP53, thereby promoting TP53 ubiquitination and subsequent proteasomal degradation. Upon DNA damage, its association with MDM2 and USP7 is disrupted, resulting in increased MDM2 autoubiquitination and consequently, MDM2 degradation, which leads to TP53 stabilization. Acts as histone chaperone that facilitates deposition of histone H3.3. Acts as targeting component of the chromatin remodeling complex ATRX:DAXX which has ATP-dependent DNA translocase activity and catalyzes the replication-independent deposition of histone H3.3 in pericentric DNA repeats outside S-phase and telomeres, and the in vitro remodeling of H3.3-containing nucleosomes. Does not affect the ATPase activity of ATRX but alleviates its transcription repression activity. Upopn neuronal activation asociates with regulatory elements of selected immediate early genes where it promotes deposition of histone H3.3 which may be linked to transcriptional induction of these genes. Required for the recruitment of histone H3.3:H4 dimers to PML-nuclear bodies (PML-NBs); the process is independent of ATRX and facilitated by ASF1A; PML-NBs are suggested to function as regulatory sites for the incorporation of newly synthesized histone H3.3 into chromatin. In case of overexpression of centromeric histone variant CENPA (as found in various tumors) is involved in its mislocalization to chromosomes; the ectopic localization involves a heterotypic tetramer containing CENPA, and histones H3.3 and H4 and decreases binding of CTCF to chromatin. Proposed to mediate activation of the JNK pathway and apoptosis via MAP3K5 in response to signaling from TNFRSF6 and TGFBR2. Interaction with HSPB1/HSP27 may prevent interaction with TNFRSF6 and MAP3K5 and block DAXX-mediated apoptosis. In contrast, in lymphoid cells JNC activation and TNFRSF6-mediated apoptosis may not involve DAXX. Shows restriction activity towards human cytomegalovirus (HCMV).

## Reactions it takes part in
[Tumor necrosis factor ligand superfamily member 6:Tumor necrosis factor receptor superfamily member 6 (FAS):Fas associated factor 1:FAS-associated death domain protein:Death domain-associated protein 6:Caspase-10] => Dual specificity mitogen-activated protein kinase kinase 4 + Phosphate

## Regulation
Death domain-associated protein 6 activates (+) Dual specificity mitogen-activated protein kinase kinase 4 + Phosphate